Compound: Potassium 2,6-dihydroxytriazinecarboxylate
KEGG compound C15997
Also called: Potassium oxonate; Oteracil potassium

Properties
Formula: C4H2N3O4. K
Exact mass: 194.9682
Mol weight: 195.17

Cross-references
CAS: 2207-75-2
PubChem: 47205308
NIKKAJI: J42.695D
